Curated chemical-gene interactions, Comparative Toxicogenomics Database
Organism: Equus caballus

Interactions in context:
- the compound inhibits the reaction [CYP3A94 protein results in increased chemical synthesis of norketamine] (PMID 29614330)
- the compound inhibits the reaction [CYP3A94 protein results in increased metabolism of Ketamine] (PMID 29614330)
- the compound inhibits the reaction [CYP3A97 protein results in increased chemical synthesis of norketamine] (PMID 29614330)
- the compound inhibits the reaction [CYP3A97 protein results in increased metabolism of Ketamine] (PMID 29614330)

Effects on cell and tissue processes:
- the compound inhibits the reaction [[CYP3A94 protein results in increased oxidative demethylation] which results in decreased methylation of Ketamine], in Cell-Free System (PMID 29614330)
- the compound inhibits the reaction [[CYP3A97 protein results in increased oxidative demethylation] which results in decreased methylation of Ketamine], in Cell-Free System (PMID 29614330)

Compound: Medetomidine (MeSH D020926)
